# Sulindac Action Pathway (SMP0000094, PW000136)

Organism: Homo sapiens
Category: Metabolite Pathway / Drug Action

## Description
Sulindac, sold as Clinoril, is a non-steroidal anti-inflammatory drug (NSAID). These drugs are typically used to treat conditions associated with pain and inflammation, such as rheumatoid arthritis, headaches or migraines, and dysmenorrhoea. Sulindac is believed to be a non-selective NSAID, meaning that it inhibits both prostaglandin G/H synthase 1 and 2 (COX-1 and COX-2). In this pathway, sulindac, a prodrug, is administered orally. Once in the body, it is metabolized to form the active form of sulindac, which then inhibits the COX-1 and COX-2 enzymes. These enzymes are normally responsible for the formation of prostaglandin G2 from arachidonic acid, well as the formation of prostaglandin H2 from prostaglandin G2. These prostaglandins are responsible for inflammation and fever, as well as muscle contractions in labour and menstruation. With the COX-1 and COX-2 enzymes being inhibited by sulindac, prostaglandins cannot be produced, and inflammation and fever can be reduced. Compared to other NSAIDs, sulindac is less likely to damage the kidneys and cause gastrointestinal effects such as ulcers, but is more likely to damage the liver and pancreas.

## Proteins
Cytochrome P450 4A11 (CYP4A11, Q02928); Aldo-keto reductase family 1 member C3 (AKR1C3, P42330); Leukotriene C4 synthase (LTC4S, Q16873); Glutathione peroxidase 1 (GPX1, P07203); Cytochrome P450 2U1 (CYP2U1, Q7Z449); Cytochrome P450 2E1 (CYP2E1, P05181); Cytochrome P450 2B6 (CYP2B6, P20813); Cytochrome P450 4F8 (CYP4F8, P98187); Cytochrome P450 2J2 (CYP2J2, P51589); Cytochrome P450 2C8 (CYP2C8, P10632); Prostaglandin-H2 D-isomerase (PTGDS, P41222); Thromboxane-A synthase (TBXAS1, P24557); Prostaglandin E synthase (PTGES, O14684); Carbonyl reductase [NADPH] 1 (CBR1, P16152); Cytosolic phospholipase A2 beta (PLA2G4B, P0C869); Prostacyclin synthase (PTGIS, Q16647); Bifunctional epoxide hydrolase 2 (EPHX2, P34913); Gamma-glutamyltranspeptidase 1 (GGT1, P19440); Leukotriene-B(4) omega-hydroxylase 2 (CYP4F3, Q08477); Leukotriene-B(4) omega-hydroxylase 1 (CYP4F2, P78329); Leukotriene A-4 hydrolase (LTA4H, P09960); Prostamide/prostaglandin F synthase (PRXL2B, Q8TBF2); Arachidonate 15-lipoxygenase (ALOX15, P16050); Arachidonate 12-lipoxygenase, 12S-type (ALOX12, P18054); Arachidonate 15-lipoxygenase B (ALOX15B, O15296); Prostaglandin G/H synthase 1 (PTGS1, P23219); Prostaglandin G/H synthase 2 (PTGS2, P35354); Arachidonate 5-lipoxygenase (ALOX5, P09917); Arachidonate 12-lipoxygenase, 12R-type (ALOX12B, O75342)

## Metabolites
11,12,15-THETA; 11,12-DiHETrE; 11,12-Epoxyeicosatrienoic acid; 11,14,15-THETA; 11-Dehydro-thromboxane B2; 11-Epi-PGF2a; 11H-14,15-EETA; 12(R)-HETE; 12(R)-HPETE; 12(S)-HETE; 12(S)-HPETE; 12-KETE; 12-Keto-leukotriene B4; 14,15-DiHETrE; 14,15-Epoxy-5,8,11-eicosatrienoic acid; 15(S)-HETE; 15(S)-HPETE; 15-Deoxy-d-12,14-PGJ2; 15H-11,12-EETA; 16(R)-HETE; 19(S)-HETE; 2,3-Dinor-8iso prostaglandin F1α; 2,3-Dinor-8iso prostaglandin F2α; 20-Carboxy-leukotriene B4; 20-Hydroxy-leukotriene B4; 20-Hydroxyeicosatetraenoic acid; 5,6-DHET; 5,6-Epoxy-8,11,14-eicosatrienoic acid; 5,6-Epoxytetraene; 5-HETE; 5-HPETE; 5-KETE; 6-Keto-prostaglandin F1a; 6-Ketoprostaglandin E1; 8(S)-HPETE; 8,9-DiHETrE; 8,9-Epoxyeicosatrienoic acid; 8-HETE; 8-Isoprostane; Arachidonic acid; Glutathione; L-Glutamic acid; Leukotriene A4; Leukotriene B4; Leukotriene C4; Leukotriene D4; LysoPC(14:0/0:0); NADP; NADPH; Oxidized glutathione; Oxygen; PC(14:0/20:4(5Z,8Z,11Z,14Z)); Prostaglandin A2; Prostaglandin B2; Prostaglandin D2; Prostaglandin E2; Prostaglandin F2a; Prostaglandin G2; Prostaglandin H2; Prostaglandin I2; Prostaglandin J2; Prostaglandin-c2; Sulindac; Thromboxane A2; Thromboxane B2; Water; δ-12-Prostaglandin J2

## Reactions and transport
1. PC(14:0/20:4(5Z,8Z,11Z,14Z)) + Water <=> LysoPC(14:0/0:0) + Arachidonic acid; catalysed by Cytosolic phospholipase A2 beta (PLA2G4B); EC 3.1.1.4; in Cytoplasm
2. Arachidonic acid + Oxygen + NADPH => Water + NADP + 20-Hydroxyeicosatetraenoic acid; catalysed by Leukotriene-B(4) omega-hydroxylase 2 (CYP4F3); in Endoplasmic Reticulum
3. Oxygen + Arachidonic acid => 12(S)-HPETE; catalysed by Arachidonate 12-lipoxygenase, 12S-type (ALOX12); in Cytoplasm
4. 12(S)-HPETE => 12(S)-HETE; spontaneous; in Endoplasmic Reticulum
5. 12(S)-HPETE => 12-KETE; spontaneous; in Endoplasmic Reticulum
6. Oxygen + Arachidonic acid => 15(S)-HPETE; catalysed by Arachidonate 15-lipoxygenase (ALOX15); in Cytoplasm
7. 15(S)-HPETE => 5,6-Epoxytetraene; spontaneous; in Endoplasmic Reticulum
8. 5,6-Epoxytetraene => Leukotriene A4; spontaneous; in Endoplasmic Reticulum
9. Water + Leukotriene A4 => Leukotriene B4; catalysed by Leukotriene A-4 hydrolase (LTA4H); EC 3.3.2.6; in Cytoplasm
10. Oxygen + NADPH + Leukotriene B4 => Water + 20-Hydroxy-leukotriene B4 + NADP; catalysed by Leukotriene-B(4) omega-hydroxylase 1 (CYP4F2); in Endoplasmic Reticulum Membrane
11. 20-Hydroxy-leukotriene B4 => 20-Carboxy-leukotriene B4; spontaneous; in Endoplasmic Reticulum
12. Leukotriene B4 => 12-Keto-leukotriene B4; spontaneous; in Endoplasmic Reticulum Membrane
13. Leukotriene A4 + Glutathione => Leukotriene C4; catalysed by Leukotriene C4 synthase (LTC4S); EC 4.4.1.20; in Endoplasmic Reticulum Membrane
14. Water + Leukotriene C4 => Leukotriene D4 + L-Glutamic acid; catalysed by Gamma-glutamyltranspeptidase 1 (GGT1); in Cytoplasm
15. 15(S)-HPETE + 2 Glutathione => Water + Oxidized glutathione + 15(S)-HETE; catalysed by Glutathione peroxidase 1 (GPX1); EC 1.11.1.9; in Cytoplasm
16. 15(S)-HPETE + Oxygen => Water + 15H-11,12-EETA; catalysed by Cytochrome P450 2C8 (CYP2C8); EC 1.14.14.1; in Endoplasmic Reticulum Membrane
17. Oxygen + 15H-11,12-EETA => Water + 11,12,15-THETA; catalysed by Cytochrome P450 2C8 (CYP2C8); EC 1.14.14.1; in Endoplasmic Reticulum Membrane
18. 15(S)-HPETE + Oxygen => Water + 11H-14,15-EETA; catalysed by Cytochrome P450 2C8 (CYP2C8); EC 1.14.14.1; in Endoplasmic Reticulum Membrane
19. Oxygen + 11H-14,15-EETA => Water + 11,14,15-THETA; catalysed by Cytochrome P450 2C8 (CYP2C8); EC 1.14.14.1; in Endoplasmic Reticulum Membrane
20. Oxygen + Arachidonic acid => 8(S)-HPETE; catalysed by Arachidonate 15-lipoxygenase B (ALOX15B); in Cytoplasm
21. 8(S)-HPETE => 8-HETE; spontaneous; in Endoplasmic Reticulum
22. Arachidonic acid + Oxygen => Water + 20-Hydroxyeicosatetraenoic acid; catalysed by Cytochrome P450 4F8 (CYP4F8) in Endoplasmic Reticulum, Cytochrome P450 2U1 (CYP2U1), Cytochrome P450 4A11 (CYP4A11); EC 1.14.15.3; in Endoplasmic Reticulum Membrane
23. Arachidonic acid => 8-Isoprostane; spontaneous; in Endoplasmic Reticulum
24. 8-Isoprostane => 2,3-Dinor-8iso prostaglandin F1α; spontaneous; in Endoplasmic Reticulum
25. 8-Isoprostane => 2,3-Dinor-8iso prostaglandin F2α; spontaneous; in Endoplasmic Reticulum
26. Oxygen + Arachidonic acid => Water + 5,6-Epoxy-8,11,14-eicosatrienoic acid; catalysed by Cytochrome P450 2B6 (CYP2B6); EC 1.14.13.-; in Endoplasmic Reticulum Membrane
27. Water + 5,6-Epoxy-8,11,14-eicosatrienoic acid => 5,6-DHET; catalysed by Epoxide hydratase 2 (EPHX2); in Cytoplasm
28. Oxygen + Arachidonic acid => Water + 8,9-Epoxyeicosatrienoic acid; catalysed by Cytochrome P450 2B6 (CYP2B6); EC 1.14.13.-; in Endoplasmic Reticulum Membrane
29. Water + 8,9-Epoxyeicosatrienoic acid => 8,9-DiHETrE; catalysed by Epoxide hydratase 2 (EPHX2); in Cytoplasm
30. Oxygen + Arachidonic acid => Water + 5-HPETE; catalysed by Arachidonate 5-lipoxygenase (ALOX5); EC 1.13.11.34; in Cytoplasm
31. 5-HPETE + 2 Glutathione => 5-HETE + Water + Oxidized glutathione; catalysed by Glutathione peroxidase 1 (GPX1); EC 1.11.1.9; in Cytoplasm
32. 5-HETE => 5-KETE; spontaneous; in Endoplasmic Reticulum
33. Oxygen + 5-HPETE => Water + Leukotriene A4; catalysed by Arachidonate 5-lipoxygenase (ALOX5); EC 1.13.11.34; in Cytoplasm
34. Oxygen + Arachidonic acid => 19(S)-HETE + Water; catalysed by Cytochrome P450 2U1 (CYP2U1), Cytochrome P450 2J2 (CYP2J2), Cytochrome P450 2E1 (CYP2E1); in Endoplasmic Reticulum Membrane
35. Oxygen + Arachidonic acid => 12(R)-HPETE; catalysed by Arachidonate 12-lipoxygenase, 12R-type (ALOX12B); EC 1.13.11.-; in Endoplasmic Reticulum Membrane
36. 12(R)-HPETE => 12(R)-HETE; spontaneous; in Endoplasmic Reticulum
37. Oxygen + Arachidonic acid => Water + 11,12-Epoxyeicosatrienoic acid; catalysed by Cytochrome P450 2B6 (CYP2B6); EC 1.14.13.-; in Endoplasmic Reticulum Membrane
38. 11,12-Epoxyeicosatrienoic acid + Water => 11,12-DiHETrE; catalysed by Epoxide hydratase 2 (EPHX2); in Cytoplasm
39. Oxygen + Arachidonic acid => Water + 16(R)-HETE; catalysed by Cytochrome P450 2C8 (CYP2C8); EC 1.14.14.1; in Endoplasmic Reticulum Membrane
40. Oxygen + Arachidonic acid => Water + 14,15-Epoxy-5,8,11-eicosatrienoic acid; catalysed by Cytochrome P450 2B6 (CYP2B6); EC 1.14.13.-; in Endoplasmic Reticulum Membrane
41. 14,15-Epoxy-5,8,11-eicosatrienoic acid + Water => 14,15-DiHETrE; catalysed by Epoxide hydratase 2 (EPHX2); in Cytoplasm
42. 2 Oxygen + Arachidonic acid => Prostaglandin G2; catalysed by Prostaglandin G/H synthase 2 (PTGS2), Prostaglandin G/H synthase 1 (PTGS1); EC 1.14.99.1; in Endoplasmic Reticulum Membrane
43. Prostaglandin G2 => Water + Prostaglandin H2; catalysed by Prostaglandin G/H synthase 2 (PTGS2), Prostaglandin G/H synthase 1 (PTGS1); EC 1.14.99.1; in Endoplasmic Reticulum Membrane
44. Prostaglandin H2 => Thromboxane A2; catalysed by Thromboxane-A synthase (TBXAS1); EC 5.3.99.5; in Endoplasmic Reticulum Membrane
45. Thromboxane A2 => Thromboxane B2; spontaneous; in Endoplasmic Reticulum
46. Thromboxane B2 => 11-Dehydro-thromboxane B2; spontaneous; in Endoplasmic Reticulum
47. Prostaglandin H2 => Prostaglandin I2; catalysed by Prostacyclin synthase (PTGIS); EC 5.3.99.4; in Endoplasmic Reticulum Membrane
48. Prostaglandin I2 => 6-Keto-prostaglandin F1a; spontaneous; in Endoplasmic Reticulum
49. 6-Keto-prostaglandin F1a => 6-Ketoprostaglandin E1; spontaneous; in Endoplasmic Reticulum
50. Prostaglandin H2 => Prostaglandin E2; catalysed by Prostaglandin E synthase (PTGES); EC 5.3.99.3; in Endoplasmic Reticulum Membrane
51. Prostaglandin E2 + NADPH => Prostaglandin F2a + NADP; catalysed by Carbonyl reductase [NADPH] 1 (CBR1); in Cytoplasm
52. Prostaglandin E2 => Prostaglandin A2; spontaneous; in Endoplasmic Reticulum
53. Prostaglandin A2 => Prostaglandin-c2; spontaneous; in Endoplasmic Reticulum
54. Prostaglandin-c2 => Prostaglandin B2; spontaneous; in Endoplasmic Reticulum
55. Prostaglandin H2 => Prostaglandin D2; catalysed by Prostaglandin-H2 D-isomerase (PTGDS); EC 5.3.99.2; in Cytoplasm
56. Prostaglandin D2 => Prostaglandin J2; spontaneous; in Endoplasmic Reticulum
57. Prostaglandin J2 => δ-12-Prostaglandin J2; spontaneous; in Endoplasmic Reticulum
58. δ-12-Prostaglandin J2 => 15-Deoxy-d-12,14-PGJ2; spontaneous; in Endoplasmic Reticulum
59. Prostaglandin D2 + NADPH => 11-Epi-PGF2a + NADP; catalysed by Aldo-keto reductase family 1 member C3 (AKR1C3); in Cytoplasm
60. Prostaglandin H2 => Prostaglandin F2a; catalysed by Prostamide/prostaglandin F synthase (PRXL2B); EC 1.11.1.20; in Cytoplasm

## Regulation
Sulindac inhibits (-) Prostaglandin G/H synthase 2 (PTGS2)
Sulindac inhibits (-) Prostaglandin G/H synthase 1 (PTGS1)

## References
PMID 10485483, PMID 10657949, PMID 11118042, PMID 2512924, PMID 1907252, PMID 1734857, PMID 8181472, PMID 8473346, PMID 1380156, PMID 10492403, PMID 10860554, PMID 10833273, PMID 3654641, PMID 2821541, PMID 7628486, PMID 8052639, PMID 7937884, PMID 8626689, PMID 2904146, PMID 2907498